Pathway: L-valine biosynthesis
Organism: Azoarcus olearius

Class: Amino-acid biosynthesis

Sub-pathway: L-valine from pyruvate
Step 2 of 4: Ketol-acid reductoisomerase (NADP(+)), gene ilvC (azo3156), UniProt A1KAB7, EC 1.1.1.86
  (2R)-2,3-dihydroxy-3-methylbutanoate + NADP(+) = (2S)-2-acetolactate + NADPH + H(+) [RHEA:22068]
  (2R,3R)-2,3-dihydroxy-3-methylpentanoate + NADP(+) = (S)-2-ethyl-2-hydroxy-3-oxobutanoate + NADPH + H(+) [RHEA:13493]
  Cofactors: Mg(2+)
  Evidence for the pathway: by sequence model
Step 3 of 4: Dihydroxy-acid dehydratase, gene ilvD (azo0632), UniProt A1K344, EC 4.2.1.9
  (2R)-2,3-dihydroxy-3-methylbutanoate => 3-methyl-2-oxobutanoate + H2O [RHEA:24809]
  (2R,3R)-2,3-dihydroxy-3-methylpentanoate => (S)-3-methyl-2-oxopentanoate + H2O [RHEA:27694]
  Cofactors: [2Fe-2S] cluster, Mg(2+)
  Function: Functions in the biosynthesis of branched-chain amino acids. Catalyzes the dehydration of (2R,3R)-2,3-dihydroxy-3-methylpentanoate (2,3-dihydroxy-3-methylvalerate) into 2-oxo-3-methylpentanoate (2-oxo-3-methylvalerate) and of (2R)-2,3-dihydroxy-3-methylbutanoate (2,3-dihydroxyisovalerate) into 2-oxo-3-methylbutanoate (2-oxoisovalerate), the penultimate precursor to L-isoleucine and L-valine, respectively.
  Evidence for the pathway: by sequence model
